Chorismate biosynthesis in Xylella fastidiosa (strain Temecula1 / ATCC 700964)

Class: Metabolic intermediate biosynthesis

Sub-pathway: chorismate from D-erythrose 4-phosphate and phosphoenolpyruvate
Step 2 of 7: 3-dehydroquinate synthase, gene aroB (PD_0581), UniProt Q87DU9, EC 4.2.3.4
  7-phospho-2-dehydro-3-deoxy-D-arabino-heptonate = 3-dehydroquinate + phosphate [RHEA:21968]
  Cofactors: NAD(+), Co(2+), Zn(2+)
  Location: Cytoplasm
  Evidence for the pathway: by sequence model
Step 3 of 7: 3-dehydroquinate dehydratase, gene aroQ (PD_0034), UniProt Q87F94, EC 4.2.1.10
  3-dehydroquinate = 3-dehydroshikimate + H2O [RHEA:21096]
  Function: Catalyzes a trans-dehydration via an enolate intermediate.
  Evidence for the pathway: by sequence model
Step 4 of 7: Shikimate dehydrogenase (NADP(+)), gene aroE (PD_1532), UniProt Q87BC5, EC 1.1.1.25
  shikimate + NADP(+) = 3-dehydroshikimate + NADPH + H(+) [RHEA:17737]
  Function: Involved in the biosynthesis of the chorismate, which leads to the biosynthesis of aromatic amino acids. Catalyzes the reversible NADPH linked reduction of 3-dehydroshikimate (DHSA) to yield shikimate (SA).
  Evidence for the pathway: by sequence model
Step 5 of 7: Shikimate kinase, gene aroK (PD_0582), UniProt Q87DU8, EC 2.7.1.71
  shikimate + ATP = 3-phosphoshikimate + ADP + H(+) [RHEA:13121]
  Cofactors: Mg(2+)
  Location: Cytoplasm
  Evidence for the pathway: by sequence model
Step 6 of 7: 3-phosphoshikimate 1-carboxyvinyltransferase, gene aroA (PD_1356), UniProt Q87BU2, EC 2.5.1.19
  3-phosphoshikimate + phosphoenolpyruvate => 5-O-(1-carboxyvinyl)-3-phosphoshikimate + phosphate [RHEA:21256]
  Location: Cytoplasm
  Function: Catalyzes the transfer of the enolpyruvyl moiety of phosphoenolpyruvate (PEP) to the 5-hydroxyl of shikimate-3-phosphate (S3P) to produce enolpyruvyl shikimate-3-phosphate and inorganic phosphate.
  Evidence for the pathway: by sequence model
Step 7 of 7: Chorismate synthase, gene aroC (PD_0607), UniProt Q87DS4, EC 4.2.3.5
  5-O-(1-carboxyvinyl)-3-phosphoshikimate = chorismate + phosphate [RHEA:21020]
  Cofactors: FMNH2
  Evidence for the pathway: by sequence model
